Pseudomonine biosynthesis in Pseudomonas entomophila (strain DSM 28517 / CCUG 61470 / CECT 7985 / L48)

Class: Siderophore biosynthesis

Member: Pseudomonine synthase PmsD, gene pmsD (PSEEN2503), UniProt Q1IAL0, EC 3.3.2.-, 2.3.1.-, 6.2.1.70
  holo-[peptidyl-carrier protein] + L-threonine + ATP => L-threonyl-[peptidyl-carrier protein] + AMP + diphosphate [RHEA:61688] PMID:18710233
  L-threonine + ATP => L-threonyl-5'-AMP + diphosphate [RHEA:33403] PMID:18710233
  L-threonyl-5'-AMP + holo-[peptidyl-carrier protein] => L-threonyl-[peptidyl-carrier protein] + AMP [RHEA:61692] PMID:18710233
  salicyl-[ACP] + L-threonyl-[peptidyl-carrier protein] => salicylmethyloxazolinyl-[peptidyl-carrier protein] + holo-[ACP] + H2O + H(+) [RHEA:77235] PMID:18710233
  N-hydroxyhistamine + salicylmethyloxazolinyl-[peptidyl-carrier protein] => pre-pseudomonine + holo-[peptidyl-carrier protein] [RHEA:77915] PMID:18710233
  Function: Nonribosomal peptide synthetase (NRPS) involved in the biosynthesis of the siderophore pseudomonine (PubMed:18710233). Specifically adenylates L-threonine and loads it onto the peptidyl-carrier protein domain of the PmsG, via a thioester linkage to the phosphopanthetheine moiety (PubMed:18710233). Activates proteinogenic L-Thr preferentially over L-allo-Thr or D-Thr (PubMed:18710233). Then, the Cy2 condensation domain transfers a salicylic acyl group from PmsE to the L-threonyl moiety attached to PmsG, and the Cy1 condensation domain performs a cyclodehydration on the product, forming a salicylmethyloxazolinyl-PmsG intermediate (PubMed:18710233). Finally, PmsD catalyzes the transfer of an N-hydroxyhistamine group to the salicylmethyloxazolinyl-PmsG intermediate, yielding pre-pseudomonine (PubMed:18710233).
  Function: In vitro, the PmsDEG assembly line can use 2,3-dihydroxybenzoate instead of salicylate and cysteine instead of threonine, yielding the siderophores acinetobactin and anguibactin, which are produced naturally by other Gram-negative bacteria.
  Evidence for the pathway: experimental (PMID:18710233, PMID:19844639)
Member: Pseudomonine synthase PmsE, gene pmsE (PSEEN2505), UniProt Q1IAK8, EC 6.2.1.61
  salicylate + holo-[ACP] + ATP => salicyl-[ACP] + AMP + diphosphate [RHEA:61648] PMID:18710233
  Cofactors: pantetheine 4'-phosphate
  Evidence for the pathway: experimental (PMID:18710233)
